AMP biosynthesis via salvage pathway in Alcanivorax borkumensis (strain ATCC 700651 / DSM 11573 / NCIMB 13689 / SK2)

Class: Purine metabolism

Sub-pathway: AMP from ADP
Step 1 of 1: Adenylate kinase, gene adk (ABO_0840), UniProt Q0VRB0, EC 2.7.4.3
  AMP + ATP = 2 ADP [RHEA:12973]
  Location: Cytoplasm
  Evidence for the pathway: by sequence model
